N-acetyl-N6,N6,O-tridemethylpuromycin (cpd22546) in ModelSEED biochemistry

formula C21H25N7O6, charge 0, mass 471.0; SMILES CC(=O)NC(Cc1ccc(O)cc1)C(=O)NC1[C@@H](O)C(n2cnc3c(N)ncnc32)O[C@@H]1CO; InChIKey KMIFETQCXBGPDB-AYTAQOBQSA-N

MetaCyc CPD-10082

Formed in:
- Acetyl-CoA + N6,N6,O-tridemethylpuromycin <=> CoA + H+ + N-acetyl-N6,N6,O-tridemethylpuromycin (rxn25578)
Consumed in:
- S-Adenosyl-L-methionine + N-acetyl-N6,N6,O-tridemethylpuromycin <=> S-Adenosyl-homocysteine + H+ + N-acetyl-N6,O-didemethylpuromycin (rxn25580)